Ortholog: phosphoenolpyruvate---glycerone phosphotransferase subunit DhaK
KEGG ortholog K05878
Symbol: dhaK
EC: 2.7.1.121

Reactions catalysed:
* Phosphoenolpyruvate + Glycerone <=> Pyruvate + Glycerone phosphate (R01012)

Pathways:
* Glycerolipid metabolism (map00561)
* Metabolic pathways (map01100)
* Biosynthesis of secondary metabolites (map01110)

Functional classification:
* Enzymes > 2. Transferases > 2.7  Transferring phosphorus-containing groups > 2.7.1  Phosphotransferases with an alcohol group as acceptor > 2.7.1.121  phosphoenolpyruvate---glycerone phosphotransferase

Genes in model organisms:
* Escherichia coli K-12 MG1655: dhaK

Cross-references:
* COG: COG2376
* GO: 0047324

References:
* Monniot C et al. Novel listerial glycerol dehydrogenase- and phosphoenolpyruvate-dependent dihydroxyacetone kinase system connected to the pentose phosphate pathway. J Bacteriol 194:4972-82 (2012) doi:10.1128/JB.00801-12
